APOA2: pathway-derived functional interactions
Reactome functional interaction network. Organism: Homo sapiens.

- APOA2 acts on and is acted on by [activation, catalysis, same complex, shared input] FAM20C.
- APOA2 is acted on by [activation, same complex, shared input] APOC2.
- APOA2 is acted on by [activation] APOA5, FAM20A, MTTP, P4HB, SAR1B.
- APOA2 is acted on by [catalysis] GPIHBP1, LDLR, LPL, LRP1, LRP2, LRP8.
- APOA2 is acted on by [expression control] EP300, NFIC, SREBF1, TCF7L2, USF1, USF2.
- APOA2 is functionally linked, without direction, to [same complex, shared input] AGRN, APOA1, APOA4, APOB, APOE, GPC1, GPC2, GPC3, GPC4, GPC5, GPC6, HSPG2, SDC1, SDC2, SDC3, SDC4.
- APOA2 is inhibited by (-) [inhibition, same complex, shared input] APOC3.